Organism: Homo sapiens

Steps (the source gives no order; links and order are inferred where one step's product is used by another):

(1) Complex assembly
Equation: IL-2 (IL2) [extracellular region] + IL-2R-alpha/IL-2R-beta/IL-2R-gamma/JAK1/JAK3 -> IL-2/IL-2R-alpha/IL-2R-beta/IL-2R-gamma/JAK1/JAK3
Where:
  IL-2R-alpha/IL-2R-beta/IL-2R-gamma/JAK1/JAK3 = complex of IL-2R-alpha (IL2RA), JAK1, gamma-c (IL2RG), JAK3, IL-2R-beta (IL2RB)
  IL-2/IL-2R-alpha/IL-2R-beta/IL-2R-gamma/JAK1/JAK3 = complex of IL-2R-alpha (IL2RA), IL-2 (IL2), JAK1, gamma-c (IL2RG), JAK3, IL-2R-beta (IL2RB)
Followed by: step 21, step 23, step 2, step 13, step 25

(2)
Equation: SHC/GRB2/SOS-1 -> SHC/GRB2/SOS-1 {active}
Catalyst: IL-2/IL-2R-alpha/IL-2R-beta/IL-2R-gamma/JAK1/JAK3
Where:
  SHC/GRB2/SOS-1 = complex of GRB2, SHC (SHC1), Sos1
  SHC/GRB2/SOS-1 {active} = complex of GRB2, SHC (SHC1), Sos1
Followed by: step 3

(3)
Equation: RAS (HRAS) + gtp -> RAS (HRAS) {active} + guanosine diphosphate
Catalyst: SHC/GRB2/SOS-1 {active}
Followed by: step 12, step 4

(4)
Equation: RAF1 -> RAF1 {active}
Catalyst: RAS (HRAS) {active}
Followed by: step 5

(5)
Equation: MEK2 (MAP2K2) + MEK1 (MAP2K1) -> MEK1 (MAP2K1) {active} + MEK2 (MAP2K2) {active}
Catalyst: RAF1 {active}
Followed by: step 6

(6)
Equation: ERK1 (MAPK3) + ERK2 (MAPK1) -> ERK1 (MAPK3) {active} [cytoplasm] + ERK2 (MAPK1) {active} [cytoplasm]
Catalyst: MEK1 (MAP2K1) {active} | MEK2 (MAP2K2) {active}
Followed by: step 11, step 7, cell proliferation

(7) Transport
Equation: ERK1 (MAPK3) {active} [cytoplasm] + ERK2 (MAPK1) {active} [cytoplasm] -> ERK2 (MAPK1) {active} [nucleus] + ERK1 (MAPK3) {active} [nucleus]
Followed by: step 8, step 10

(8)
Equation: Aiolos (IKZF3) -> Aiolos (IKZF3) {active}
Takes place in: nucleus
Catalyst: ERK2 (MAPK1) {active} | ERK1 (MAPK3) {active}
Followed by: step 9

(9) Gene expression
Product: BCL-2 (BCL2)
Activators (+): Aiolos (IKZF3) {active} [nucleus]
Followed by: apoptosis

(10) Gene expression
Product: c-FOS
Activators (+): ERK2 (MAPK1) {active} [nucleus] | ERK1 (MAPK3) {active} [nucleus]
Followed by: cell proliferation

(11)
Equation: PPi-alpha (PPIA) -> PPi-alpha (PPIA) {active}
Catalyst: ERK1 (MAPK3) {active} [cytoplasm] | ERK2 (MAPK1) {active} [cytoplasm]
Followed by: apoptosis

(12)
Equation: PI3K -> PI3K {active}
Catalyst: RAS (HRAS) {active}
Where:
  PI3K = complex of PI3K regulatory subunit polypeptide 1 (PIK3R1), phosphatidylinositol-4,5-bisphosphate 3-kinase (PIK3CA)
  PI3K {active} = complex of PI3K regulatory subunit polypeptide 1 (PIK3R1), phosphatidylinositol-4,5-bisphosphate 3-kinase (PIK3CA)

(13)
Equation: Nmi/STAT5 -> Nmi/STAT5 {active}
Takes place in: cytoplasm
Catalyst: IL-2/IL-2R-alpha/IL-2R-beta/IL-2R-gamma/JAK1/JAK3
Negative regulators: SOCS3 | SOCS1 | SHP-1 (PTPN6)
Where:
  Nmi/STAT5 = complex of Nmi, STAT5
  STAT5 = any of Stat5a, Stat5b
  Nmi/STAT5 {active} = complex of Nmi, STAT5
Followed by: step 14

(14) Transport
Equation: Nmi/STAT5 {active} [cytoplasm] -> Nmi/STAT5 {active} [nucleus]
Followed by: step 15, step 20, step 16, step 17, step 18, step 19

(15) Gene expression
Product: IL-2R-alpha (IL2RA)
Activators (+): Nmi/STAT5 {active} [nucleus]
Followed by: cell proliferation

(16) Gene expression
Product: FAS L (FASLG)
Activators (+): Nmi/STAT5 {active} [nucleus]
Followed by: apoptosis

(17) Gene expression
Product: cyclins
Activators (+): Nmi/STAT5 {active} [nucleus]
Where:
  cyclins = any of Cyclin E (CCNE1), Cyclin D2 (CCND2), Cyclin H (CCNH), CYCLIN D1 (CCND1), Cyclin D3 (CCND3), Cyclin B (CCNB1), CYCLIN A (CCNA1)
Followed by: cell proliferation

(18) Gene expression
Product: BCL-XL (BCL2L1)
Activators (+): Nmi/STAT5 {active} [nucleus]
Followed by: apoptosis

(19) Gene expression
Product: PCNA
Activators (+): Nmi/STAT5 {active} [nucleus]
Followed by: cell proliferation

(20) Gene expression
Product: FAS
Activators (+): Nmi/STAT5 {active} [nucleus]

(21)
Equation: CRKL -> CRKL {active}
Catalyst: IL-2/IL-2R-alpha/IL-2R-beta/IL-2R-gamma/JAK1/JAK3
Negative regulators: SHP-1 (PTPN6) | SOCS1 | SOCS3
Followed by: step 22

(22)
Equation: PI3K -> PI3K {active}
Catalyst: CRKL {active}

(23)
Equation: CBL -> CBL {active}
Catalyst: IL-2/IL-2R-alpha/IL-2R-beta/IL-2R-gamma/JAK1/JAK3
Negative regulators: SHP-1 (PTPN6) | SOCS1 | SOCS3
Followed by: step 24

(24)
Equation: PI3K -> PI3K {active}
Catalyst: CBL {active}

(25)
Equation: IRS-1 (IRS1) -> IRS-1 (IRS1) {active}
Catalyst: IL-2/IL-2R-alpha/IL-2R-beta/IL-2R-gamma/JAK1/JAK3
Negative regulators: SHP-1 (PTPN6) | SOCS3 | SOCS1
Followed by: step 26

(26)
Equation: PI3K -> PI3K {active}
Catalyst: IRS-1 (IRS1) {active}

(27)
Equation: PIP2 -> PIP3
Catalyst: PI3K {active}
Followed by: step 28

(28)
Equation: PDK-1 (PDPK1) -> PDK-1 (PDPK1) {active}
Catalyst: PIP3
Followed by: step 29

(29)
Equation: AKT (AKT1) -> AKT (AKT1) {active}
Catalyst: PDK-1 (PDPK1) {active}
Followed by: step 30, apoptosis

(30) Complex assembly
Equation: RB/E2F-1 -> E2F-1 (E2F1) + RB (RB1) {active}
Catalyst: AKT (AKT1) {active}
Where:
  RB/E2F-1 = complex of RB (RB1), E2F-1 (E2F1)
Followed by: step 31

(31) Complex assembly
Equation: E2F-1 (E2F1) + DP-1 (TFDP1) -> E2F-1/DP-1 [nucleus]
Where:
  E2F-1/DP-1 = complex of E2F-1 (E2F1), DP-1 (TFDP1)
Followed by: step 32, step 33, step 34

(32) Gene expression
Product: PCNA
Activators (+): E2F-1/DP-1 [nucleus]
Followed by: cell proliferation

(33) Gene expression
Product: cyclins
Activators (+): E2F-1/DP-1 [nucleus]
Followed by: cell proliferation

(34) Gene expression
Product: IL-2R-alpha (IL2RA)
Activators (+): E2F-1/DP-1 [nucleus]
Followed by: cell proliferation

(35)
Equation: p70S6K (RPS6KB1) -> p70S6K (RPS6KB1) {active}
Catalyst: PI3K {active}

Genes (49): AKT1, BAD, BCL2, BCL2L1, CBL, CCNA1, CCNB1, CCND1, CCND2, CCND3, CCNE1, CCNH, CRKL, E2F1, FAS, FASLG, FOS, GRB2, HRAS, IKZF3, IL2, IL2RA, IL2RB, IL2RG, IRS1, JAK1, JAK3, MAP2K1, MAP2K2, MAPK1, MAPK3, MYC, NMI, PCNA, PDPK1, PIK3CA, PIK3R1, PPIA, PTPN6, RAF1, RB1, RPS6KB1, SHC1, SOCS1, SOCS3, SOS1, STAT5A, STAT5B, TFDP1

These steps make up the pathway: il-2 receptor beta chain in t cell activation
BioCarta (as imported by the Pathway Interaction Database) il2rbpathway

Outcomes:
- apoptosis: negative regulators: AKT (AKT1) {active}
- apoptosis: negative regulators: BCL-2 (BCL2)
- apoptosis: negative regulators: PPi-alpha (PPIA) {active}
- apoptosis: activators (+): BAD
- apoptosis: negative regulators: BCL-XL (BCL2L1)
- cell proliferation: activators (+): PCNA
- cell proliferation: activators (+): c-MYC
- cell proliferation: activators (+): IL-2R-alpha (IL2RA)
- cell proliferation: activators (+): p70S6K (RPS6KB1)
- cell proliferation: activators (+): cyclins
- cell proliferation: activators (+): c-FOS